Left side:
- 4-methylpentan-1-ol: CHEBI:63910; formula C6H14O, charge 0; SMILES CC(C)CCCO
- NADP(+) [NADP(3−)]: CHEBI:58349; formula C21H25N7O17P3, charge -3; SMILES NC(=O)c1ccc[n+]([C@@H]2O[C@H](COP(=O)([O-])OP(=O)([O-])OC[C@H]3O[C@@H](n4cnc5c(N)ncnc54)[C@H](OP(=O)([O-])[O-])[C@@H]3O)[C@@H](O)[C@H]2O)c1
Right side:
- 4-methylpentanal: CHEBI:17998; formula C6H12O, charge 0; SMILES CC(C)CCC=O
- NADPH [NADPH(4−)]: CHEBI:57783; formula C21H26N7O17P3, charge -4; SMILES NC(=O)C1=CN([C@@H]2O[C@H](COP(=O)([O-])OP(=O)([O-])OC[C@H]3O[C@@H](n4cnc5c(N)ncnc54)[C@H](OP(=O)([O-])[O-])[C@@H]3O)[C@@H](O)[C@H]2O)C=CC1
- H(+) [hydron]: CHEBI:15378; formula H, charge 1; SMILES [H+]
Reaction SMILES (left to right): CC(C)CCCO.NC(=O)C1=CC=C[N+]([C@@H]2O[C@H](COP(=O)([O-])OP(=O)([O-])OC[C@H]3O[C@@H](N4C=NC5=C4N=CN=C5N)[C@H](OP(=O)([O-])[O-])[C@@H]3O)[C@@H](O)[C@H]2O)=C1>>CC(C)CCC=O.NC(=O)C1=CN([C@@H]2O[C@H](COP(=O)([O-])OP(=O)([O-])OC[C@H]3O[C@@H](N4C=NC5=C4N=CN=C5N)[C@H](OP(=O)([O-])[O-])[C@@H]3O)[C@@H](O)[C@H]2O)C=CC1.[H+]
Status: approved, chemically balanced.

Enzymes curated in Swiss-Prot (1 proteins, 1 organisms):
- Homo sapiens (Human): AKR1B10, Aldo-keto reductase family 1 member B10 (O60218; physiological direction right-to-left; experimental; PMID:19013440)

Literature: PMID:19013440

These participants make up RHEA:58436: 4-methylpentan-1-ol + NADP(+) = 4-methylpentanal + NADPH + H(+)
Gene Ontology function: GO:0008106 alcohol dehydrogenase (NADP+) activity
Cross-references: Reactome R-HSA-196060.4
Specific form of: a medium-chain primary fatty alcohol + NADP(+) = a medium-chain fatty aldehyde + NADPH + H(+) (RHEA:58364)
